Curated chemical-gene interactions, Comparative Toxicogenomics Database
Organism: Rattus norvegicus

The compound results in decreased expression of mRNA:
- Fasn, Ldlr (PMID 27826032)
- Ccl2 (PMID 29420703)
- Tgfb1 (PMID 25398788)

The compound results in decreased cleavage of protein:
- Srebf1 (PMID 27826032)

Interactions in context:
- the compound inhibits the reaction [AGT protein promotes the reaction [SREBF1 protein binds to TGFB1 promoter]] (PMID 25398788)
- the compound inhibits the reaction [AGT protein results in increased cleavage of SREBF1 protein] (PMID 25398788)
- the compound inhibits the reaction [AGT protein results in increased expression of FN1 mRNA] (PMID 25398788)
- the compound inhibits the reaction [AGT protein results in increased expression of SREBF1 mRNA] (PMID 25398788)
- the compound inhibits the reaction [AGT protein results in increased expression of TGFB1 mRNA] (PMID 25398788)
- the compound inhibits the reaction [AGT protein results in increased secretion of TGFB1 protein] (PMID 25398788)
- the compound inhibits the reaction [Glucose results in increased expression of CCN2 protein] (PMID 22031849)
- the compound inhibits the reaction [Glucose promotes the reaction [SREBF1 protein binds to TGFB1 promoter]] (PMID 22031849)
- the compound inhibits the reaction [Glucose results in increased activity of and results in increased cleavage of SREBF1 protein] (PMID 22031849)
- the compound inhibits the reaction [Glucose results in increased expression of TGFB1 mRNA] (PMID 22031849)
- Cyclodextrins inhibits the reaction [the compound results in decreased expression of and affects the localization of TGFBR1 protein] (PMID 27826032)
- the compound results in decreased expression of and affects the localization of TGFBR1 protein (PMID 27826032)

Compound: fatostatin (MeSH C545733)
